Lipid IV(A) biosynthesis in Escherichia coli (strain ATCC 8739 / DSM 1576 / NBRC 3972 / NCIMB 8545 / WDCM 00012 / Crooks)

Class: Glycolipid biosynthesis

Sub-pathway: lipid IV(A) from (3R)-3-hydroxytetradecanoyl-[acyl-carrier-protein] and UDP-N-acetyl-alpha-D-glucosamine
Step 1 of 6: Acyl-[acyl-carrier-protein]--UDP-N-acetylglucosamine O-acyltransferase, gene lpxA (EcolC_3479), UniProt B1IQG0, EC 2.3.1.129
  a (3R)-hydroxyacyl-[ACP] + UDP-N-acetyl-alpha-D-glucosamine = a UDP-3-O-[(3R)-3-hydroxyacyl]-N-acetyl-alpha-D-glucosamine + holo-[ACP] [RHEA:67812]
  Location: Cytoplasm
  Function: Involved in the biosynthesis of lipid A, a phosphorylated glycolipid that anchors the lipopolysaccharide to the outer membrane of the cell.
  Evidence for the pathway: by sequence model
Step 2 of 6: UDP-3-O-acyl-N-acetylglucosamine deacetylase, gene lpxC (EcolC_3561), UniProt B1IR82, EC 3.5.1.108
  a UDP-3-O-[(3R)-3-hydroxyacyl]-N-acetyl-alpha-D-glucosamine + H2O = a UDP-3-O-[(3R)-3-hydroxyacyl]-alpha-D-glucosamine + acetate [RHEA:67816]
  Cofactors: Zn(2+)
  Evidence for the pathway: by sequence model
Step 4 of 6: UDP-2,3-diacylglucosamine hydrolase, gene lpxH (EcolC_3098), UniProt B1IZ77, EC 3.6.1.54
  UDP-2-N,3-O-bis[(3R)-3-hydroxytetradecanoyl]-alpha-D-glucosamine + H2O = 2-N,3-O-bis[(3R)-3-hydroxytetradecanoyl]-alpha-D-glucosaminyl 1-phosphate + UMP + 2 H(+) [RHEA:25213]
  Cofactors: Mn(2+)
  Location: Cell inner membrane; Peripheral membrane protein; Cytoplasmic side
  Evidence for the pathway: by sequence model
Step 5 of 6: Lipid-A-disaccharide synthase, gene lpxB (EcolC_3478), UniProt B1IQF9, EC 2.4.1.182
  2-N,3-O-bis[(3R)-3-hydroxytetradecanoyl]-alpha-D-glucosaminyl 1-phosphate + UDP-2-N,3-O-bis[(3R)-3-hydroxytetradecanoyl]-alpha-D-glucosamine = lipid A disaccharide (E. coli) + UDP + H(+) [RHEA:22668]
  a lipid X + a UDP-2-N,3-O-bis[(3R)-3-hydroxyacyl]-alpha-D-glucosamine = a lipid A disaccharide + UDP + H(+) [RHEA:67828]
  Evidence for the pathway: by sequence model
Step 6 of 6: Tetraacyldisaccharide 4'-kinase, gene lpxK (EcolC_2681), UniProt B1IW16, EC 2.7.1.130
  a lipid A disaccharide + ATP = a lipid IVA + ADP + H(+) [RHEA:67840]
  Function: Transfers the gamma-phosphate of ATP to the 4'-position of a tetraacyldisaccharide 1-phosphate intermediate (termed DS-1-P) to form tetraacyldisaccharide 1,4'-bis-phosphate (lipid IVA).
  Evidence for the pathway: by sequence model
